tenuazonic acid biosynthetic gene cluster (FunBGCs FBGC00253)

Organism: Pyricularia oryzae 70-15
Core enzymes: NRPS-PKS

Genes, in cluster order
- TAS2 (MGG_07800; XP_003713017.1): transcription factor TAS2
- MGG_16932 (XP_003713018.1): hypothetical protein MGG_16932
- MGG_07802 (XP_003713019.1): major facilitator superfamily transporter MGG_07802
- TAS1 (MGG_07803; XP_003713020.1): nonribosomal peptide synthetase-polyketide synthase TAS1

References: PMID 26503170, doi:10.1038/ncomms9758